MNXR204027: reaction in the MetaNetX namespace

Reaction: (3E)-5-oxopent-3-ene-1,2,5-tricarboxylic acid = CO2 + cis-2-oxohept-3-enedioic acid
Mass and charge balanced.
Compounds:
- (3E)-5-oxopent-3-ene-1,2,5-tricarboxylic acid (MNXM1370848; chebi:47963), C8H8O7, charge 0, SMILES O=C(O)CC(/C=C/C(=O)C(=O)O)C(=O)O
- CO2 (MNXM13; chebi:16526), CO2, charge 0, SMILES O=C=O
- cis-2-oxohept-3-enedioic acid (MNXM727972; chebi:1254), C7H8O5, charge 0, SMILES O=C(O)CC/C=C\C(=O)C(=O)O

The same reaction in each source database:
- VMH 5C2O3EDCL: h + 5-Carboxy-2-oxohept-3-enedioate => Carbon dioxide + 2-Oxohept-3-ene-1,7-dioate
